SCNM1 (sodium channel modifier 1)
Signalling relations curated in SPIKE. Organism: Homo sapiens.

Interacts with: CCDC85B (Y2H) [PMID 16189514]; MCM6 (IP) [PMID 16189514]